Curated chemical-gene interactions, Comparative Toxicogenomics Database
Organism: Rattus norvegicus

The compound results in decreased expression of mRNA:
- Gsta1 (PMID 1394205)

The compound results in decreased expression of protein:
- Gsta1 (PMID 1394205)

The compound results in increased expression of mRNA:
- Gsta3 (PMID 1394205)

The compound results in increased expression of protein:
- Gsta3 (PMID 1394205)

Compound: iproplatin (MeSH C023359)
